Published model iMO1056: Membrane Lipid Metabolism
Organism: Pseudomonas aeruginosa PAO1
5 reactions and 6 genes.
The model file names no subsystems; reactions are grouped by the subsystem or pathway that their identifiers have in BiGG, VMH, KEGG or MetaCyc, so a group may be only a fragment of its pathway.

1. acetyl-CoA C-acetyltransferase, EC 2.3.1.9
   2 Acetyl-CoA <-> Acetoacetyl-CoA + CoA  (cytosol)
   Genes: atoB

2. 3-hydroxyacyl-CoA dehydrogenase (2-Methylacetoacetyl-CoA), EC 1.1.1.35
   (S)-3-Hydroxy-2-methylbutyryl-CoA + NAD+ <-> 2-Methyl-3-acetoacetyl-CoA + H+ + NADH  (cytosol)
   Genes: fabB

3. Malonyl-CoA-ACP transacylase, EC 2.3.1.-, 2.3.1.0, 2.3.1.39
   acyl carrier protein + Malonyl-CoA <-> CoA + Malonyl-[acyl-carrier protein]  (cytosol)
   Genes: fabD

4. b-ketoacyl synthase, EC 2.3.1.180
   Acetyl-CoA + H+ + Malonyl-[acyl-carrier protein] -> Acetoacetyl-ACP + CO2 + CoA  (cytosol)
   Genes: fabH2

5. Malonyl-ACP decarboxylase, EC 2.3.1, 4.1.1.87
   H+ + Malonyl-[acyl-carrier protein] -> Acetyl-ACP + CO2  (cytosol)
   Genes: fabF2 or fabF1

Genes: atoB, fabB, fabH2, fabF2, fabF1, fabD